guanylurea hydrolase
Rhea reaction RHEA:87231

Enzyme classification: EC 3.5.1.139, guanylurea hydrolase
Equation: guanylurea + H2O + 2 H(+) = guanidine + NH4(+) + CO2
Left side:
- guanylurea: CHEBI:180964; formula C2H6N4O, charge 0; SMILES NC(=O)N=C(N)N
- H2O [water]: CHEBI:15377; formula H2O, charge 0; SMILES O
- 2 x H(+) [hydron]: CHEBI:15378; formula H, charge 1; SMILES [H+]
Right side:
- guanidine [guanidinium]: CHEBI:30087; formula CH6N3, charge 1; SMILES NC(N)=[NH2+]
- NH4(+) [ammonium]: CHEBI:28938; formula H4N, charge 1; SMILES [NH4+]
- CO2 [carbon dioxide]: CHEBI:16526; formula CO2, charge 0; SMILES O=C=O
Reaction SMILES (left to right): NC(=O)N=C(N)N.[H]O[H].[H+].[H+]>>NC(N)=[NH2+].[H][N+]([H])([H])[H].O=C=O
Status: approved, chemically balanced.
Cross-references: MetaCyc RXN-25384; KEGG R07316
Comment: Multi-step reaction: RHEA:87235 + RHEA:15649

Literature: PMID:33741630
